# CYSLTR2, cysteinyl leukotriene receptor 2 (Macaca mulatta)

Lipid-related gene in the LIPID MAPS Proteome Database (LMP013991). Gene ID 705450.

Alternate names: cysteinyl leukotriene receptor 2;
Map Location: chromosome:17